ED 110 (cpd23091) in ModelSEED biochemistry

formula C26H21N3O9, charge 0, mass 518.0; SMILES O=C1Cc2nc3c4nc5c(O)cc(O)cc5c4c4cnc(=O)c4c3c2CC1[C@@H]1O[C@H](CO)[C@@H](O)[C@H](O)[C@H]1O; InChIKey OMXCPFOHCCMFDM-FKKAOLSPSA-N

Synonyms: J-109384

MetaCyc CPD-11792

Formed in:
- H+ + beta-D-Glucose + BE 13793C <=> H2O + ED 110 (rxn21165)
- D-Glucose + H+ + BE 13793C <=> H2O + ED 110 (rxn43299)